# AMPA
Type: protein family
Organism: Homo sapiens
Identifier: SIGNOR-PF58
Members: GRIA1, GRIA2, GRIA3, GRIA4

Targets:
- AMPA (protein family) up-regulates Excitatory_synaptic_transmission (phenotype) (indirect). PMID 15919192
- AMPA (protein family) up-regulates Synaptic_plasticity (phenotype) (indirect). PMID 32527803
- AMPA (protein family) up-regulates the quantity of calcium(2+) (small molecule) by relocalization. PMID 29953871